propane nitrile (cpd16665) in ModelSEED biochemistry

formula C3H5N, charge 0, mass 55.0

Formed in:
- propane aldoxime <=> H2O + propane nitrile (rxn12229)
Consumed in:
- H2O + propane nitrile <=> propane amide (rxn12231)